4-amino-4-deoxy-beta-L-arabinose-lipid A biosynthesis in Pseudomonas aeruginosa (strain LESB58)

Class: Lipopolysaccharide metabolism

Member: Undecaprenyl phosphate-alpha-4-amino-4-deoxy-L-arabinose arabinosyl transferase, gene arnT (PLES_14771), UniProt B7VBN0, EC 2.4.2.43
  4-amino-4-deoxy-alpha-L-arabinopyranosyl di-trans,octa-cis-undecaprenyl phosphate + lipid IVA = lipid IIA + di-trans,octa-cis-undecaprenyl phosphate.
  Location: Cell inner membrane; Multi-pass membrane protein
  Evidence for the pathway: by sequence model
